Reaction: S-Adenosyl-L-methionine + (S)-Coclaurine <-> S-Adenosyl-L-homocysteine + (S)-N-Methylcoclaurine (SABIO-RK)